Glucose (part 2 of 14)
Rattus norvegicus, Comparative Toxicogenomics Database, MeSH D005947

- [morroniside co-treated with Diosgenin] inhibits the reaction [Glucose results in increased expression of BAX protein] (PMID 28106847)
- morroniside inhibits the reaction [Glucose results in increased expression of BAX protein] (PMID 28106847)
- naringenin inhibits the reaction [Glucose results in increased expression of BAX mRNA] (PMID 23192364)
- naringenin inhibits the reaction [Glucose results in increased expression of BAX protein] (PMID 23192364)
- notoginsenoside R1 inhibits the reaction [[Oxygen co-treated with [Oxygen deficiency co-treated with Glucose deficiency]] results in increased expression of BAX protein] (PMID 25305180)
- [Oxygen co-treated with [Oxygen deficiency co-treated with Glucose deficiency]] results in increased expression of BAX protein (PMID 25305180)
- [Oxygen deficiency co-treated with Glucose deficiency] results in increased expression of BAX protein (PMID 23451161, 31935362, 33225685)
- protosappanin A inhibits the reaction [[Oxygen deficiency co-treated with Glucose deficiency] results in increased expression of BAX protein] (PMID 33225685)
- Quercetin affects the reaction [Glucose affects the expression of BAX protein] (PMID 22524206)
- Quercetin inhibits the reaction [[Dithionite co-treated with Glucose deficiency] results in increased expression of BAX protein] (PMID 21803128)
- Resveratrol inhibits the reaction [Glucose results in increased expression of BAX protein] (PMID 26054749, 28713934)
- Scopoletin inhibits the reaction [Glucose results in increased expression of BAX protein] (PMID 37619648)
- sesamin affects the reaction [Glucose affects the expression of BAX protein] (PMID 22524206)
- STIM1 protein affects the reaction [Glucose results in increased expression of BAX protein] (PMID 27234048)
- trigonelline inhibits the reaction [[Oxygen deficiency co-treated with Glucose deficiency] results in increased expression of BAX protein] (PMID 31935362)
- 15-Hydroxy-11 alpha,9 alpha-(epoxymethano)prosta-5,13-dienoic Acid inhibits the reaction [notoginsenoside R1 inhibits the reaction [[Oxygen co-treated with [Oxygen deficiency co-treated with Glucose deficiency]] results in decreased expression of BCL2 protein]] (PMID 25305180)
- 2-(4-morpholinyl)-8-phenyl-4H-1-benzopyran-4-one inhibits the reaction [Quercetin inhibits the reaction [[Dithionite co-treated with Glucose deficiency] results in decreased expression of BCL2 protein]] (PMID 21803128)
- 2-(4-morpholinyl)-8-phenyl-4H-1-benzopyran-4-one promotes the reaction [[Dithionite co-treated with Glucose deficiency] results in decreased expression of BCL2 protein] (PMID 21803128)
- 3,3',4,5'-tetrahydroxystilbene inhibits the reaction [Glucose results in decreased expression of BCL2 protein] (PMID 31323227)
- Chlorogenic Acid inhibits the reaction [Glucose results in decreased expression of BCL2 protein] (PMID 34801538)
- Chloroquine inhibits the reaction [Resveratrol inhibits the reaction [Glucose results in decreased expression of BCL2 protein]] (PMID 28713934)
- cinnamic acid inhibits the reaction [Glucose results in decreased expression of BCL2 protein] (PMID 30144576)
- Diosgenin inhibits the reaction [Glucose results in decreased expression of BCL2 protein] (PMID 28106847)
- [Dithionite co-treated with Glucose deficiency] results in decreased expression of BCL2 protein (PMID 21803128)
- dorsomorphin inhibits the reaction [Resveratrol inhibits the reaction [Glucose results in decreased expression of BCL2 protein]] (PMID 26054749)
- gastrodin inhibits the reaction [Glucose results in decreased expression of BCL2 protein] (PMID 33764184)
- [Glucose co-treated with Lycopene] results in increased expression of BCL2 mRNA (PMID 38444079)
- [Linoleic Acid co-treated with Glucose] affects the reaction [Azoxymethane affects the expression of BCL2 protein] (PMID 22467055)
- Metformin inhibits the reaction [Glucose results in decreased expression of BCL2 protein] (PMID 28106847, 30144576, 34801538)
- [morroniside co-treated with Diosgenin] inhibits the reaction [Glucose results in decreased expression of BCL2 protein] (PMID 28106847)
- morroniside inhibits the reaction [Glucose results in decreased expression of BCL2 protein] (PMID 28106847)
- naringenin inhibits the reaction [Glucose results in decreased expression of BCL2 mRNA] (PMID 23192364)
- naringenin inhibits the reaction [Glucose results in decreased expression of BCL2 protein] (PMID 23192364)
- notoginsenoside R1 inhibits the reaction [[Oxygen co-treated with [Oxygen deficiency co-treated with Glucose deficiency]] results in decreased expression of BCL2 protein] (PMID 25305180)
- [Oxygen co-treated with [Oxygen deficiency co-treated with Glucose deficiency]] results in decreased expression of BCL2 protein (PMID 25305180)
- [Oxygen deficiency co-treated with Glucose deficiency] affects the expression of BCL2 mRNA (PMID 23637816)
- [Oxygen deficiency co-treated with Glucose deficiency] results in decreased expression of BCL2 protein (PMID 31935362)
- Quercetin affects the reaction [Glucose affects the expression of BCL2 protein] (PMID 22524206)
- Quercetin inhibits the reaction [[Dithionite co-treated with Glucose deficiency] results in decreased expression of BCL2 protein] (PMID 21803128)
- Resveratrol inhibits the reaction [Glucose results in decreased expression of BCL2 protein] (PMID 26054749, 28713934)
- Scopoletin inhibits the reaction [Glucose results in decreased expression of BCL2 protein] (PMID 37619648)
- sesamin affects the reaction [Glucose affects the expression of BCL2 protein] (PMID 22524206)
- STIM1 protein affects the reaction [Glucose results in decreased expression of BCL2 protein] (PMID 27234048)
- trigonelline inhibits the reaction [[Oxygen deficiency co-treated with Glucose deficiency] results in decreased expression of BCL2 protein] (PMID 31935362)
- BCL2L1 protein results in decreased susceptibility to [Oxygen deficiency co-treated with Glucose deficiency] (PMID 21124846)
- 2-(4-morpholinyl)-8-phenyl-4H-1-benzopyran-4-one inhibits the reaction [Resveratrol inhibits the reaction [Glucose results in increased expression of BCL2L11 protein]] (PMID 25471227)
- Resveratrol inhibits the reaction [Glucose results in increased expression of BCL2L11 protein] (PMID 25471227)
- argan oil inhibits the reaction [Glucose results in increased expression of BDKRB1 protein] (PMID 29165388)
- Corn Oil inhibits the reaction [Glucose results in increased expression of BDKRB1 protein] (PMID 29165388)
- [Glucose co-treated with Lycopene] results in increased expression of BECN1 mRNA (PMID 38444079)
- [Glucose deficiency co-treated with Galactose co-treated with Pyruvic Acid] inhibits the reaction [Doxorubicin results in decreased expression of BECN1 protein] (PMID 25997894)
- Inositol inhibits the reaction [Glucose results in decreased expression of BECN1 protein] (PMID 35243728)
- [Resveratrol co-treated with Glucose] results in increased expression of BECN1 protein (PMID 28713934)
- SRT1720 inhibits the reaction [Glucose results in decreased expression of BECN1 protein] (PMID 39127087)
- morroniside inhibits the reaction [Glucose results in decreased expression of BGLAP mRNA] (PMID 32643284)
- morroniside inhibits the reaction [Glucose results in decreased expression of BGLAP protein] (PMID 32643284)
- morroniside inhibits the reaction [Glucose results in decreased expression of BMP2 mRNA] (PMID 32643284)
- Berberine inhibits the reaction [Glucose results in decreased expression of BNIP3 protein] (PMID 39127087)
- SRT1720 inhibits the reaction [Glucose results in decreased expression of BNIP3 protein] (PMID 39127087)
- Inositol inhibits the reaction [Glucose results in decreased expression of BNIP3L protein] (PMID 35243728)
- CALM2 protein results in decreased susceptibility to [Oxygen deficiency co-treated with Glucose deficiency] (PMID 21124846)
- CALY protein results in decreased susceptibility to [Oxygen deficiency co-treated with Glucose deficiency] (PMID 21124846)
- Chlorogenic Acid inhibits the reaction [Glucose results in increased expression of CANX protein] (PMID 34801538)
- 2-(4-methoxyphenyl)ethyl-2-acetamido-2-deoxyglucopyranoside inhibits the reaction [[Oxygen co-treated with Glucose deficiency] results in increased expression of CAPN1 protein] (PMID 24726522)
- [Oxygen co-treated with Glucose deficiency] results in increased expression of CAPN1 protein (PMID 24726522)
- Allopurinol inhibits the reaction [Glucose results in increased expression of CASP1 protein] (PMID 23647015)
- diosmetin inhibits the reaction [[Oxygen deficiency co-treated with Glucose deficiency] results in increased expression of CASP1 protein modified form] (PMID 35191607)
- L 709049 analog inhibits the reaction [Glucose results in increased expression of CASP1 protein] (PMID 23647015)
- [Oxygen deficiency co-treated with Glucose deficiency] results in increased expression of CASP1 protein modified form (PMID 35191607)
- Quercetin inhibits the reaction [Glucose results in increased expression of CASP1 protein] (PMID 23647015)
- rhodioloside inhibits the reaction [Glucose results in increased expression of CASP1 protein] (PMID 29031534)
- Suramin inhibits the reaction [Glucose results in increased activity of CASP1 protein] (PMID 21832250)
- TXNIP mRNA promotes the reaction [Glucose results in increased expression of CASP1 protein] (PMID 23647015)
- Chlorogenic Acid inhibits the reaction [Glucose results in increased expression of CASP12 protein] (PMID 34801538)
- 15-Hydroxy-11 alpha,9 alpha-(epoxymethano)prosta-5,13-dienoic Acid inhibits the reaction [notoginsenoside R1 inhibits the reaction [[Oxygen co-treated with [Oxygen deficiency co-treated with Glucose deficiency]] results in increased cleavage of CASP3 protein]] (PMID 25305180)
- 2-(4-morpholinyl)-8-phenyl-4H-1-benzopyran-4-one inhibits the reaction [2-chloro-N(6)cyclopentyladenosine inhibits the reaction [[Oxygen deficiency co-treated with Glucose deficiency] results in increased activity of CASP3 protein]] (PMID 17293559)
- 2-(4-morpholinyl)-8-phenyl-4H-1-benzopyran-4-one inhibits the reaction [LY 379268 inhibits the reaction [[Oxygen deficiency co-treated with Glucose deficiency] results in increased activity of CASP3 protein]] (PMID 17293559)
- 2-(4-morpholinyl)-8-phenyl-4H-1-benzopyran-4-one inhibits the reaction [trigonelline inhibits the reaction [[Oxygen deficiency co-treated with Glucose deficiency] results in increased activity of CASP3 protein]] (PMID 31935362)
- 2-chloro-N(6)cyclopentyladenosine inhibits the reaction [[Oxygen deficiency co-treated with Glucose deficiency] results in increased activity of CASP3 protein] (PMID 17293559)
- Acetylcysteine inhibits the reaction [Glucose results in increased activity of CASP3] (PMID 18791325)
- Antigen-Antibody Complex inhibits the reaction [[Oxygen deficiency co-treated with Glucose deficiency] results in increased activity of CASP3 protein] (PMID 29702141)
- Chlorogenic Acid inhibits the reaction [Glucose results in increased activity of CASP3 protein] (PMID 34801538)
- cinnamic acid inhibits the reaction [Glucose results in increased activity of CASP3 protein] (PMID 30144576)
- cobaltiprotoporphyrin inhibits the reaction [Glucose results in increased cleavage of CASP3 protein] (PMID 24810525)
- diallyl trisulfide inhibits the reaction [Glucose results in increased cleavage of CASP3 protein] (PMID 23453443)
- diallyl trisulfide inhibits the reaction [[Oxygen deficiency co-treated with Glucose deficiency] results in increased expression of CASP3 protein modified form] (PMID 25896937)
- Diosgenin inhibits the reaction [Glucose results in increased expression of and results in increased activity of CASP3 protein] (PMID 28106847)
- diosmetin inhibits the reaction [[Oxygen deficiency co-treated with Glucose deficiency] results in increased expression of CASP3 protein modified form] (PMID 35191607)
- [Dithionite co-treated with Glucose deficiency] results in increased cleavage of CASP3 protein (PMID 21803128)
- gastrodin inhibits the reaction [Glucose results in increased cleavage of CASP3 protein] (PMID 33764184)
- [Glucose co-treated with Lycopene] results in increased expression of CASP3 mRNA (PMID 38444079)
- [Glucose deficiency co-treated with Galactose co-treated with Pyruvic Acid] inhibits the reaction [Doxorubicin results in increased activity of CASP3 protein] (PMID 25997894)
- Glucose results in increased expression of and results in increased activity of CASP3 protein (PMID 28106847)
- Glucose results in increased expression of and results in increased cleavage of CASP3 protein (PMID 23192364)
- GSK3B protein inhibits the reaction [MIR135A2 mRNA inhibits the reaction [[Oxygen deficiency co-treated with Glucose deficiency] results in increased activity of CASP3 protein]] (PMID 29719095)
- HMOX1 protein affects the reaction [Propofol inhibits the reaction [Glucose results in increased cleavage of CASP3 protein]] (PMID 24810525)
- HMOX1 protein promotes the reaction [diallyl trisulfide inhibits the reaction [[Oxygen deficiency co-treated with Glucose deficiency] results in increased expression of CASP3 protein modified form]] (PMID 25896937)
- IGF2R protein modified form inhibits the reaction [Glucose results in increased expression of CASP3 protein] (PMID 36462176)
- IGF2R protein modified form inhibits the reaction [Glucose results in increased expression of CASP3 protein modified form] (PMID 36462176)
- KEAP1 protein inhibits the reaction [diosmetin inhibits the reaction [[Oxygen deficiency co-treated with Glucose deficiency] results in increased expression of CASP3 protein modified form]] (PMID 35191607)
- LY 379268 inhibits the reaction [[Oxygen deficiency co-treated with Glucose deficiency] results in increased activity of CASP3 protein] (PMID 17293559)
- Metformin inhibits the reaction [Glucose results in increased activity of CASP3 protein] (PMID 30144576, 34801538)
- Metformin inhibits the reaction [Glucose results in increased expression of and results in increased activity of CASP3 protein] (PMID 28106847)
- MIR135A2 mRNA inhibits the reaction [[Oxygen deficiency co-treated with Glucose deficiency] results in increased activity of CASP3 protein] (PMID 29719095)
- [morroniside co-treated with Diosgenin] inhibits the reaction [Glucose results in increased expression of and results in increased activity of CASP3 protein] (PMID 28106847)
- morroniside inhibits the reaction [Glucose results in increased expression of and results in increased activity of CASP3 protein] (PMID 28106847)
- naringenin inhibits the reaction [Glucose results in increased activity of CASP3 protein] (PMID 23192364)
- naringenin inhibits the reaction [Glucose results in increased expression of and results in increased cleavage of CASP3 protein] (PMID 23192364)
- naringenin inhibits the reaction [Glucose results in increased expression of CASP3 mRNA] (PMID 23192364)
- NFE2L2 mutant form inhibits the reaction [diallyl trisulfide inhibits the reaction [Glucose results in increased cleavage of CASP3 protein]] (PMID 23453443)
- NFE2L2 protein mutant form affects the reaction [plumbagin inhibits the reaction [[Oxygen deficiency co-treated with Glucose deficiency] results in increased activity of CASP3 protein]] (PMID 20028456)
- NFE2L2 protein promotes the reaction [diallyl trisulfide inhibits the reaction [[Oxygen deficiency co-treated with Glucose deficiency] results in increased expression of CASP3 protein modified form]] (PMID 25896937)
- NFE2L2 protein promotes the reaction [diosmetin inhibits the reaction [[Oxygen deficiency co-treated with Glucose deficiency] results in increased expression of CASP3 protein modified form]] (PMID 35191607)
- notoginsenoside R1 inhibits the reaction [[Oxygen co-treated with [Oxygen deficiency co-treated with Glucose deficiency]] results in increased activity of CASP3 protein] (PMID 24720662)
- notoginsenoside R1 inhibits the reaction [[Oxygen co-treated with [Oxygen deficiency co-treated with Glucose deficiency]] results in increased cleavage of CASP3 protein] (PMID 25305180)
- [Oxygen co-treated with [Oxygen deficiency co-treated with Glucose deficiency]] results in increased activity of CASP3 protein (PMID 24720662)
- [Oxygen co-treated with [Oxygen deficiency co-treated with Glucose deficiency]] results in increased cleavage of CASP3 protein (PMID 25305180)
- [Oxygen deficiency co-treated with Glucose deficiency] affects the expression of and affects the activity of CASP3 protein (PMID 23637816)
- [Oxygen deficiency co-treated with Glucose deficiency] results in decreased expression of and results in increased cleavage of CASP3 protein (PMID 33225685)
- [Oxygen deficiency co-treated with Glucose deficiency] results in increased activity of CASP3 protein (PMID 15322300, 17293559, 20028456)
- [Oxygen deficiency co-treated with Glucose deficiency] results in increased cleavage of CASP3 protein (PMID 16135072)
- [Oxygen deficiency co-treated with Glucose deficiency] results in increased expression of CASP3 protein (PMID 23758074)
- [Oxygen deficiency co-treated with Glucose deficiency] results in increased expression of CASP3 protein modified form (PMID 25896937, 35191607)
- plumbagin inhibits the reaction [[Oxygen deficiency co-treated with Glucose deficiency] results in increased activity of CASP3 protein] (PMID 20028456)
- Propofol inhibits the reaction [Glucose results in increased cleavage of CASP3 protein] (PMID 24810525)
- protosappanin A inhibits the reaction [[Oxygen deficiency co-treated with Glucose deficiency] results in decreased expression of and results in increased cleavage of CASP3 protein] (PMID 33225685)
- Quercetin inhibits the reaction [[Dithionite co-treated with Glucose deficiency] results in increased expression of CASP3 protein] (PMID 21803128)
- Quercetin inhibits the reaction [Glucose results in increased cleavage of CASP3 protein] (PMID 22524206)
- Quercetin inhibits the reaction [Glucose results in increased expression of CASP3 mRNA] (PMID 23770986)
- Quercetin inhibits the reaction [Glucose results in increased expression of CASP3 protein modified form] (PMID 23770986)
- Quercetin inhibits the reaction [[Oxygen deficiency co-treated with Glucose deficiency] results in increased expression of CASP3 protein] (PMID 23758074)
- Scopoletin inhibits the reaction [Glucose results in increased cleavage of CASP3 protein] (PMID 37619648)
- sesamin inhibits the reaction [Glucose results in increased cleavage of CASP3 protein] (PMID 22524206)
- Simvastatin inhibits the reaction [Glucose results in increased cleavage of CASP3 protein] (PMID 18004065)
- STAT3 protein affects the reaction [Propofol inhibits the reaction [Glucose results in increased cleavage of CASP3 protein]] (PMID 24810525)
- STIM1 protein affects the reaction [Glucose results in increased cleavage of CASP3 protein] (PMID 27234048)
- trigonelline inhibits the reaction [[Oxygen deficiency co-treated with Glucose deficiency] results in increased activity of CASP3 protein] (PMID 31935362)
- U 0126 inhibits the reaction [2-chloro-N(6)cyclopentyladenosine inhibits the reaction [[Oxygen deficiency co-treated with Glucose deficiency] results in increased activity of CASP3 protein]] (PMID 17293559)
- U 0126 inhibits the reaction [LY 379268 inhibits the reaction [[Oxygen deficiency co-treated with Glucose deficiency] results in increased activity of CASP3 protein]] (PMID 17293559)
- WDR35 protein affects the reaction [Glucose results in increased activity of CASP3 protein] (PMID 20224876)
- Y 27632 inhibits the reaction [[Oxygen co-treated with [Oxygen deficiency co-treated with Glucose deficiency]] results in increased cleavage of CASP3 protein] (PMID 25305180)
- Acetylcysteine inhibits the reaction [Glucose results in increased activity of CASP8] (PMID 18791325)
- [Glucose co-treated with Lycopene] results in increased expression of CASP8 mRNA (PMID 38444079)
- Acetylcysteine inhibits the reaction [Glucose results in increased activity of CASP9] (PMID 18791325)
- [Glucose co-treated with IGF2R protein modified form] results in increased expression of CASP9 protein (PMID 36462176)
- [Glucose co-treated with Lycopene] results in increased expression of CASP9 mRNA (PMID 38444079)
- [Glucose deficiency co-treated with Galactose co-treated with Pyruvic Acid] inhibits the reaction [Doxorubicin results in increased activity of CASP9 protein] (PMID 25997894)
- Glucose results in increased expression of and results in increased cleavage of CASP9 protein (PMID 23192364)
- naringenin inhibits the reaction [Glucose results in increased expression of and results in increased cleavage of CASP9 protein] (PMID 23192364)
- naringenin inhibits the reaction [Glucose results in increased expression of CASP9 mRNA] (PMID 23192364)
- [Oxygen deficiency co-treated with Glucose deficiency] results in decreased expression of and results in increased cleavage of CASP9 protein (PMID 33225685)
- protosappanin A inhibits the reaction [[Oxygen deficiency co-treated with Glucose deficiency] results in decreased expression of and results in increased cleavage of CASP9 protein] (PMID 33225685)
- Scopoletin inhibits the reaction [Glucose results in increased expression of CASP9 protein] (PMID 37619648)
- 4-benzyl-2-methyl-1,2,4-thiadiazolidine-3,5-dione inhibits the reaction [gastrodin inhibits the reaction [Glucose results in decreased activity of CAT protein]] (PMID 33764184)
- CAT protein inhibits the reaction [Glucose results in increased expression of GNA11 protein] (PMID 20691780)
- CAT protein inhibits the reaction [Glucose results in increased expression of GNAQ protein] (PMID 20691780)
- CAT protein inhibits the reaction [Glucose results in increased expression of PLCB1 protein] (PMID 20691780)
- CAT protein inhibits the reaction [Glucose results in increased expression of PLCB2 protein] (PMID 20691780)
- gastrodin inhibits the reaction [Glucose results in decreased activity of CAT protein] (PMID 33764184)
- naringenin inhibits the reaction [Glucose results in decreased activity of CAT protein] (PMID 23192364)
- NFE2L2 protein affects the reaction [gastrodin inhibits the reaction [Glucose results in decreased activity of CAT protein]] (PMID 33764184)
- [Oxygen deficiency co-treated with Glucose deficiency co-treated with Oxygen] results in decreased activity of CAT protein (PMID 23421680)
- Resveratrol inhibits the reaction [Glucose results in decreased activity of CAT protein] (PMID 26054749)
- Resveratrol inhibits the reaction [[Oxygen deficiency co-treated with Glucose deficiency co-treated with Oxygen] results in decreased activity of CAT protein] (PMID 23421680)
- duanbanhuain A inhibits the reaction [Glucose results in increased secretion of CCL2 protein] (PMID 22036992)
- duanbanhuain B inhibits the reaction [Glucose results in increased secretion of CCL2 protein] (PMID 22036992)
- Aspirin inhibits the reaction [Glucose results in increased expression of CCN2 mRNA] (PMID 14586741)
- CCN2 protein results in decreased susceptibility to [Oxygen deficiency co-treated with Glucose deficiency] (PMID 21124846)
- fatostatin inhibits the reaction [Glucose results in increased expression of CCN2 protein] (PMID 22031849)
- HIF1A protein affects the reaction [Glucose results in increased expression of CCN2 protein] (PMID 26891083)
- MIR217 mRNA affects the reaction [Glucose results in increased expression of CCN2 protein] (PMID 26891083)
- Resveratrol inhibits the reaction [Glucose results in increased expression of CCN2 protein] (PMID 26891083)
- SIRT1 protein affects the reaction [Resveratrol inhibits the reaction [Glucose results in increased expression of CCN2 protein]] (PMID 26891083)
- Resveratrol inhibits the reaction [Glucose results in increased expression of CCND1 protein] (PMID 24971582)
- Resveratrol inhibits the reaction [Glucose results in increased expression of CCNE1 protein] (PMID 24971582)
- [Glucose co-treated with Lycopene] results in increased expression of CCS mRNA (PMID 38444079)
- CD151 protein results in decreased susceptibility to [Oxygen deficiency co-treated with Glucose deficiency] (PMID 21124846)
- Glucose promotes the reaction [SETD7 protein binds to CDKN1A promoter] (PMID 27652271)
- NAD inhibits the reaction [Glucose results in increased expression of CDKN1A protein] (PMID 22561310)
- Niacinamide inhibits the reaction [Sirolimus inhibits the reaction [Glucose results in increased expression of CDKN1A protein]] (PMID 22561310)
- Resveratrol inhibits the reaction [Glucose results in increased expression of CDKN1A protein] (PMID 22561310)
- Sirolimus inhibits the reaction [Glucose results in increased expression of CDKN1A protein] (PMID 22561310)
- SIRT1 protein promotes the reaction [NAD inhibits the reaction [Glucose results in increased expression of CDKN1A protein]] (PMID 22561310)
- SIRT1 protein promotes the reaction [Resveratrol inhibits the reaction [Glucose results in increased expression of CDKN1A protein]] (PMID 22561310)
- SIRT1 protein promotes the reaction [Sirolimus inhibits the reaction [Glucose results in increased expression of CDKN1A protein]] (PMID 22561310)
- TGFB1 protein promotes the reaction [Glucose promotes the reaction [SETD7 protein binds to CDKN1A promoter]] (PMID 27652271)
- TGFB1 protein promotes the reaction [Glucose results in increased expression of CDKN1A mRNA] (PMID 27652271)
- NAD inhibits the reaction [Glucose results in increased expression of CDKN1B protein] (PMID 22561310)
- Niacinamide inhibits the reaction [Sirolimus inhibits the reaction [Glucose results in increased expression of CDKN1B protein]] (PMID 22561310)
- Resveratrol inhibits the reaction [Glucose results in increased expression of CDKN1B protein] (PMID 22561310)
- Sirolimus inhibits the reaction [Glucose results in increased expression of CDKN1B protein] (PMID 22561310)
- SIRT1 protein promotes the reaction [NAD inhibits the reaction [Glucose results in increased expression of CDKN1B protein]] (PMID 22561310)
- SIRT1 protein promotes the reaction [Resveratrol inhibits the reaction [Glucose results in increased expression of CDKN1B protein]] (PMID 22561310)
- SIRT1 protein promotes the reaction [Sirolimus inhibits the reaction [Glucose results in increased expression of CDKN1B protein]] (PMID 22561310)
- rhodioloside inhibits the reaction [Glucose results in increased expression of CERT1 mRNA] (PMID 29031534)
- TXNIP protein affects the reaction [Glucose results in increased expression of CERT1 mRNA] (PMID 29031534)
- CHAC1 protein results in decreased susceptibility to [Oxygen deficiency co-treated with Glucose deficiency] (PMID 21124846)
- CHKB protein results in decreased susceptibility to [Oxygen deficiency co-treated with Glucose deficiency] (PMID 21124846)
- MIR29A mRNA inhibits the reaction [Glucose results in increased expression of CNR1 mRNA] (PMID 30642005)
- MIR29A mRNA inhibits the reaction [Glucose results in increased expression of CNR1 protein] (PMID 30642005)
- Curcumin analog inhibits the reaction [Glucose results in increased expression of COL1A1 mRNA] (PMID 28700904)
- Curcumin inhibits the reaction [Glucose results in increased expression of COL1A1 mRNA] (PMID 28700904)
- Aldosterone promotes the reaction [Glucose results in increased expression of COL4A1 mRNA] (PMID 18682491)
- Curcumin analog inhibits the reaction [Glucose results in increased expression of COL4A1 mRNA] (PMID 28700904)
- Curcumin inhibits the reaction [Glucose results in increased expression of COL4A1 mRNA] (PMID 28700904)
- Enalapril inhibits the reaction [Aldosterone promotes the reaction [Glucose results in increased expression of COL4A1 mRNA]] (PMID 18682491)
- [Eplerenone co-treated with Enalapril] inhibits the reaction [Aldosterone promotes the reaction [Glucose results in increased expression of COL4A1 mRNA]] (PMID 18682491)
- Eplerenone inhibits the reaction [Aldosterone promotes the reaction [Glucose results in increased expression of COL4A1 mRNA]] (PMID 18682491)
- COMMD9 protein results in decreased susceptibility to [Oxygen deficiency co-treated with Glucose deficiency] (PMID 21124846)
- [Glucose deficiency co-treated with Galactose co-treated with Pyruvic Acid] results in increased expression of COX1 protein (PMID 25997894)
- COX5B protein results in decreased susceptibility to [Oxygen deficiency co-treated with Glucose deficiency] (PMID 21124846)
- N-(2-(4-bromocinnamylamino)ethyl)-5-isoquinolinesulfonamide inhibits the reaction [[Oxygen co-treated with Glucose deficiency co-treated with 2-(4-methoxyphenyl)ethyl-2-acetamido-2-deoxyglucopyranoside] results in increased phosphorylation of CREB1 protein] (PMID 24726522)
- [Oxygen co-treated with Glucose deficiency co-treated with 2-(4-methoxyphenyl)ethyl-2-acetamido-2-deoxyglucopyranoside] results in increased phosphorylation of CREB1 protein (PMID 24726522)
- CRMP1 protein results in decreased susceptibility to [Oxygen deficiency co-treated with Glucose deficiency] (PMID 21124846)
- Simvastatin inhibits the reaction [Glucose results in decreased expression of CTNNB1 protein] (PMID 18004065)
- CYBA protein promotes the reaction [Glucose results in increased chemical synthesis of Reactive Oxygen Species] (PMID 22245600)
- CYBA protein promotes the reaction [Glucose results in increased expression of FN1 protein] (PMID 22245600)
- farrerol inhibits the reaction [Glucose results in increased expression of CYBA mRNA] (PMID 31838053)
- farrerol inhibits the reaction [Glucose results in increased expression of CYBA protein] (PMID 31838053)
- [[Glucose results in increased expression of CYBA protein] co-treated with [Glucose results in increased expression of NCF1 protein]] results in increased chemical synthesis of Reactive Oxygen Species (PMID 22245600)
- [[[Glucose results in increased expression of CYBA protein] co-treated with [Glucose results in increased expression of NCF1 protein]] results in increased chemical synthesis of Reactive Oxygen Species] which results in increased expression of FN1 protein (PMID 22245600)
